L21_leader regulon
Bacillus pumilus SAFR-032, RegPrecise 3

Biological process: Ribosome biogenesis
Regulator family: RF00559
Regulog: L21_leader - Bacillales
Regulator type: RNA regulatory element
Size: 3 genes in 1 operons
Method: comparative genomics reconstruction; positions are relative to the first gene's start codon

Regulated operons:
Operon rplU-ysxB-rpmA
  Element: ACCCGTGCTACAACC... at -86 (score 55.8)
  rplU (BPUM_2436): LSU ribosomal protein L21p
  ysxB (BPUM_2435): FIG139598: Potential ribosomal protein
  rpmA (BPUM_2434): LSU ribosomal protein L27p
